SPTLC2, serine palmitoyltransferase, long chain base subunit 2 (Homo sapiens)
============================================================

Lipid-related gene in the LIPID MAPS Proteome Database (LMP001190). Gene ID 9517. UniProt O15270.

Synonyms: HSN1C; LCB2; LCB2A; NSAN1C; SPT2; hLCB2a
Alternate names: serine palmitoyltransferase 2; LCB 2; SPT 2; serine-palmitoyl-CoA transferase 2; long chain base biosynthesis protein 2a; serine palmitoyltransferase, subunit II
Map Location: 14q24.3
EC Number: 2.3.1.50
Summary: This gene encodes a long chain base subunit of serine palmitoyltransferase. Serine palmitoyltransferase, which consists of two different subunits, is the key enzyme in sphingolipid biosynthesis. It catalyzes the pyridoxal-5-prime-phosphate-dependent condensation of L-serine and palmitoyl-CoA to 3-oxosphinganine. Mutations in this gene were identified in patients with hereditary sensory neuropathy type I. [provided by RefSeq, Mar 2011]
Catalytic Activity: Palmitoyl-CoA + L-serine = CoA + 3-dehydro-D- sphinganine + CO(2).
Cofactor: Name=pyridoxal 5'-phosphate; Xref=ChEBI
Disease: Neuropathy, hereditary sensory and autonomic, 1C (HSAN1C) [MIM
Function: Serine palmitoyltransferase (SPT). The heterodimer formed with LCB1/SPTLC1 constitutes the catalytic core. The composition of the serine palmitoyltransferase (SPT) complex determines the substrate preference. The SPTLC1-SPTLC2-SPTSSA complex shows a strong preference for C16-CoA substrate, while the SPTLC1-SPTLC2-SPTSSB complex displays a preference for C18-CoA substrate. {ECO
Pathway: Lipid metabolism; sphingolipid metabolism.
Similarity: Belongs to the class-II pyridoxal-phosphate-dependent aminotransferase family.
Subcellular Location: Endoplasmic reticulum membrane {ECO
Subunit: Heterodimer with SPTLC1. Component of the serine palmitoyltransferase (SPT) complex, composed of LCB1/SPTLC1, LCB2 (SPTLC2 or SPTLC3) and ssPT (SPTSSA and SPTSSB).
Tissue Specificity: Widely expressed.
BioCyc pathways: ceramide biosynthesis
Reactome pathways: Sphingolipid de novo biosynthesis
GO function: pyridoxal phosphate binding (IEA); serine C-palmitoyltransferase activity (IDA)
GO process: ceramide biosynthetic process (IEA); small molecule metabolic process (TAS); sphinganine biosynthetic process (IEA); sphingolipid biosynthetic process (TAS); sphingolipid metabolic process (TAS); sphingomyelin biosynthetic process (IEA); sphingosine biosynthetic process (IEA)
GO component: endoplasmic reticulum membrane (TAS); integral component of membrane (IEA); mitochondrion (IEA); serine C-palmitoyltransferase complex (IDA)
Domains: Aminotransferase, class I/classII; Aminotransferase, class-II, pyridoxal-phosphate binding site; Pyridoxal phosphate-dependent transferase; Pyridoxal phosphate-dependent transferase, major region, subdomain 1; Pyridoxal phosphate-dependent transferase, major region, subdomain 2